A KEGG ortholog group

Reactions catalysed
* 2 Reduced ferredoxin + Acetyl-CoA + CO2 + 2 H+ <=> 2 Oxidized ferredoxin + Pyruvate + CoA (R01196)
* 2 Oxidized ferredoxin + 2-Oxobutanoate + CoA <=> 2 Reduced ferredoxin + Propanoyl-CoA + CO2 + 2 H+ (R01199)
* 2,4-Diamino-6-nitrotoluene <=> 2,4-Diamino-6-hydroxylaminotoluene (R08034)

Pathways
* Glycolysis / Gluconeogenesis (map00010)
* Citrate cycle (TCA cycle) (map00020)
* Pyruvate metabolism (map00620)
* Nitrotoluene degradation (map00633)
* Propanoate metabolism (map00640)
* Butanoate metabolism (map00650)
* Methane metabolism (map00680)
* Carbon fixation pathways in prokaryotes (map00720)
* Metabolic pathways (map01100)
* Biosynthesis of secondary metabolites (map01110)
* Microbial metabolism in diverse environments (map01120)
* Carbon metabolism (map01200)
* 2-Oxocarboxylic acid metabolism (map01210)

Modules
* Reductive citrate cycle (Arnon-Buchanan cycle) (M00173)
* Pyruvate oxidation, pyruvate => acetyl-CoA (M00307)
* Dicarboxylate-hydroxybutyrate cycle (M00374)
* Incomplete reductive citrate cycle, acetyl-CoA => oxoglutarate (M00620)

Functional classification
* Enzymes > 1. Oxidoreductases > 1.2  Acting on the aldehyde or oxo group of donors > 1.2.7  With an iron-sulfur protein as acceptor > 1.2.7.1  pyruvate synthase (ferredoxin)
* Enzymes of 2-oxocarboxylic acid metabolism [br01601.html] > 2-Oxoacid oxidizing enzymes

Name of this ortholog: pyruvate ferredoxin oxidoreductase gamma subunit
KEGG ortholog K00172
Symbol: porC, porG
EC: 1.2.7.1

Cross-references
* COG: COG1014
* GO: 0019164

References
* Tersteegen A et al. Structures and functions of four anabolic 2-oxoacid oxidoreductases in Methanobacterium thermoautotrophicum. Eur J Biochem 244:862-8 (1997) PMID:9108258
